A drug

Properties
  Type: Enzyme replacement therapy product

Efficacy
  Enzyme replacement (adenosine deaminase)

Diseases
  Adenosine deaminase deficiency

Name of this drug: Pegademase bovine (USAN)
KEGG drug D05384
Also called: Pegademase (INN); Adagen (TN)

Classification
  Anatomical Therapeutic Chemical (ATC) classification > L ANTINEOPLASTIC AND IMMUNOMODULATING AGENTS > L03 IMMUNOSTIMULANTS > L03A IMMUNOSTIMULANTS > L03AX Other immunostimulants > L03AX04 Pegademase

Comment
  pegylated adenosine deaminase (PEG-ADA)Treatment of adenosine deaminase deficiency
  ATC code: L03AX04

Cross-references
  CAS: 130167-68-9
  PubChem: 47207060
